Eph receptor B4
KEGG ortholog K05113
Symbol: EPHB4, HTK
EC: 2.7.10.1

[Pathways]
* Axon guidance (map04360)

[Diseases]
* Lymphatic malformation (H00535)
* Capillary malformation-arteriovenous malformation (H02043)

[Functional classification]
* KEGG Orthology (KO) > Brite Hierarchies > Protein families: metabolism > Protein kinases
* Enzymes > 2. Transferases > 2.7  Transferring phosphorus-containing groups > 2.7.10  Protein-tyrosine kinases > 2.7.10.1  receptor protein-tyrosine kinase
* Protein kinases > Receptor tyrosine kinases (RTK) > EPH family [OT]

[Genes in model organisms]
* Homo sapiens (human): EPHB4
* Mus musculus (house mouse): Ephb4
* Rattus norvegicus (rat): Ephb4
* Danio rerio (zebrafish): ephb4a, ephb4b

[Cross-references]
* GO: 0005003

[References]
* Bennett BD et al. Cloning and characterization of HTK, a novel transmembrane tyrosine kinase of the EPH subfamily. J Biol Chem 269:14211-8 (1994) PMID:8188704
* Pitulescu ME and Adams RH. Eph/ephrin molecules--a hub for signaling and endocytosis. Genes Dev 24:2480-92 (2010) doi:10.1101/gad.1973910
